# Biosynthesis of alkaloids derived from terpenoid and polyketide
KEGG reference pathway map01066
Class: Pathway map

## Compounds
Pyruvate (C00022)
Acetyl-CoA (C00024)
2-Oxoglutarate (C00026)
Oxaloacetate (C00036)
Succinate (C00042)
Malonyl-CoA (C00083)
D-Fructose 6-phosphate (C00085)
Succinyl-CoA (C00091)
D-Glyceraldehyde 3-phosphate (C00118)
Fumarate (C00122)
(S)-Malate (C00149)
Citrate (C00158)
Cholesterol (C00187)
3-Phospho-D-glycerate (C00197)
alpha-D-Glucose (C00267)
Isocitrate (C00311)
Geranyl diphosphate (C00341)
Geranylgeranyl diphosphate (C00353)
(S)-3-Hydroxy-3-methylglutaryl-CoA (C00356)
cis-Aconitate (C00417)
trans,trans-Farnesyl diphosphate (C00448)
alpha-D-Glucose 6-phosphate (C00668)
Squalene (C00751)
Geraniol (C01500)
Secologanin (C01852)
Aconitine (C06091)
Octanoic acid (C06423)
Coniine (C06523)
Gentianine (C06525)
Solanidine (C06543)
Atisine (C08660)
Gentiopicrin (C09782)
Actinidine (C09910)
Dendrobine (C09943)
Deoxynupharidine (C09945)
beta-Skytanthine (C09987)
Thiobinupharidine (C09990)
gamma-Coniceine (C10138)
Pinidine (C10165)
Jervine (C10811)
Solanine (C10820)
Solasodine (C10822)
Solasonine (C10824)
Tomatidine (C10826)
Tomatine (C10827)
Veratramine (C10829)
1-Deoxy-D-xylulose 5-phosphate (C11437)
Cholest-5-ene-3beta,26-diol (C15610)

## Related pathways
Glycolysis / Gluconeogenesis (map00010)
Citrate cycle (TCA cycle) (map00020)
Fatty acid biosynthesis (map00061)
Terpenoid backbone biosynthesis (map00900)
Biosynthesis of type II polyketide backbone (map01056)
